Astragalus mongholicus Bunge and Curcuma aromatica Salisb. inhibits liver metastasis of colon cancer by regulating EMT via the CXCL8/CXCR2 axis and PI3K/AKT/mTOR signaling pathway
Astragalus mongholicus Bunge and Curcuma aromatica Salisb. inhibits liver metastasis of colon cancer by regulating EMT via the CXCL8/CXCR2 axis and PI3K/AKT/mTOR signaling pathway. Fuyan Liu, et al. Chin Med. 2022;17:91. PMC9351103, F8

Possible Homo sapiens genes, matched automatically to the figure's text: CXCL8, MTOR, CDH1, IL1B, CXCR2, CDH2
